Organism: Berkleasmium sp. Dzf12

Genes, in cluster order
- palA (WYV77111.1): cytochrome P450 monooxygenase PalA
- palB (WYV77112.1): cytochrome P450 monooxygenase PalB
- palC (WYV77113.1): short-chain dehydrogenase/reductase PalC
- palT (WYV77114.1): major facilitator superfamily transporter PalT
- palR1 (WYV77115.1): transcription factor PalR1
- palR2 (WYV77116.1): transcription factor PalR2

References: PMID 38581278

The cluster makes palmarumycin C12 (FunBGCs FBGC00730).